A biochemical reaction

Equation
Ecgonine methyl ester + NADP+ <=> Ecgonone methyl ester + NADPH + H+

Compounds
  NADPH (C00005, C21H30N7O17P3)
  NADP+ (C00006, C21H29N7O17P3)
  H+ (C00080, H)
  Ecgonine methyl ester (C12448, C10H17NO3)
  Ecgonone methyl ester (C20371, C10H15NO3)

Substrate-product pairs
  NADPH / NADP+ (RC00001)
  Ecgonine methyl ester / Ecgonone methyl ester (RC00154)

Pathways
  Tropane, piperidine and pyridine alkaloid biosynthesis (map00960)
  Metabolic pathways (map01100)
  Biosynthesis of secondary metabolites (map01110)

The reaction described above: ecgonine methyl ester:NADP+ oxidoreductase
KEGG reaction R10114

Enzymes
  methylecgonone reductase (EC 1.1.1.334)

Orthologs
  methylecgonone reductase (MecgoR, K19651)

Cross-references
  RHEA: 34214
